Regulator: PTPMT1
Type: protein
Organism: Homo sapiens
Identifier: Q8WUK0
Protein name: Phosphatidylglycerophosphatase and protein-tyrosine phosphatase 1

Targets:
- PTPMT1 up-regulates phosphatidylglycerol(1-) (small molecule) by chemical modification. PMID 21641550
- PTPMT1 down-regulates the quantity of 1-(3-sn-phosphatidyl)-sn-glycerol 3-phosphate(3-) (small molecule) by chemical modification. PMID 21641550